Pathway figure: Mechanism of endorepellin dual receptor antagonism and block of angiogenesis
Paper: Endorepellin LG1/2 domains bind Ig3-5 of VEGFR2 and block proangiogenic signaling by VEGFA in endothelial cells. Chris D. Willis, et al. FEBS J. ;280(10):2271-2284. PMC3651768, F6
Automatic matches of the figure's words to Homo sapiens gene names (unchecked): ACTG2, ACTG1, KDR, ACTC1, ACTA1, GPR162, ACTB, VEGFA, PTPN6, ACTA2

Caption: Mechanism of endorepellin dual receptor antagonism and block of angiogenesis. LG domains 1 and 2 of endorepellin bind to VEGFR2 between Ig domains 3-5, distal to the known binding site of VEGFA (between Ig1-3). The interaction between endorepellin and VEGFR2 inhibits activation of VEGFR2 by VEGFA as verified experimentally through Tyr1175 phosphorylation. Downstream results of this inhibition include blockage of endothelial cell migration and transcription of VEGFA, both of which contribute to angiostasis. The effects of the LG3 domain of endorepellin also contribute to anti-angiogenic signaling in this pathway through direct binding to α2β1 integrin. Anti-angiogenic signaling of LG3 involves the activation of SHP-1, which targets Tyr1175 of VEGFR2, as well as downstream collapse of the actin cytoskeleton through previously identified intracellular regulators. An additional contribution to angiostasis is the endorepellin-evoked dual receptor internalization and degradation via a caveosome-mediated pathway.
